# 6-phosphogluconolactonase (pgl, UniProt P52697)

Organism: Escherichia coli K-12
EC: 3.1.1.31

## Function
Involved in 6-phosphogluconolactonase activity. Catalyzes the hydrolysis of 6-phosphogluconolactone to 6-phosphogluconate.

## Reactions catalysed
6-Phosphonoglucono-D-lactone + Water => 6-Phosphogluconic acid + Hydrogen Ion